A lipid-related gene of Mus musculus (LIPID MAPS Proteome Database).

GO function: sialyltransferase activity (IEA)
GO process: protein glycosylation (IEA)
GO component: integral component of Golgi membrane (IEA)
Domains: Glycosyl transferase, family 29; Sialyltransferase

This is St6galnac5, ST6 (alpha-N-acetyl-neuraminyl-2,3-beta-galactosyl-1,3)-N-acetylgalactosaminide alpha-2,6-sialyltransferase 5 (Mus musculus).